Reaction: Peptide (MNXM1104003) + Adrenocorticotropic hormone 1-15 (MNXM166904) = Adrenocorticotropic hormone 1-39 (MNXM166905) + H2O (WATER)
Not balanced or not checked.
Compounds:
- Peptide (MNXM1104003; sabiorkM:2562), C4H6N2O3*2, charge 0, SMILES [*]C(N)C(=O)NC([*])C(=O)O
- Adrenocorticotropic hormone 1-15 (MNXM166904; sabiorkM:27347)
- Adrenocorticotropic hormone 1-39 (MNXM166905; sabiorkM:27348)
- H2O (WATER; mnx:WATER), H2O, charge 0, SMILES [H]O[H]

The same reaction in each source database:
- SABIO-RK: H2O + Adrenocorticotropic hormone 1-39 = Peptide + Adrenocorticotropic hormone 1-15

Names: yapsin 1
EC numbers: 3.4.23.41 (yapsin 1)
Source identifiers: SABIO-RK 12083
MetaNetX MNXR131062
